Regulator: miR-29b
Type: microRNA
Organism: Homo sapiens
Identifier: URS0000150A7D_9606

Targets:
miR-29b (microRNA) represses the expression of DNMT3A by post transcriptional regulation. PMID 28255176
miR-29b (microRNA) represses the expression of DNMT3B by post transcriptional regulation (indirect). PMID 26344767
miR-29b (microRNA) represses the expression of SP1 by post transcriptional regulation (indirect). PMID 21730352
miR-29b (microRNA) represses the expression of TET2 by post transcriptional regulation. PMID 18568019